Disease: Calcium oxalate nephrolithiasis
KEGG disease H02145
Also called: Calcium oxalate urolithiasis
Category: Urinary system disease

Nephrolithiasis is a condition in which urinary supersaturation leads to stone formation in the urinary system. It is a major health problem and its prevalence has significantly increased among children over the last decades. It is a multifactorial disease involving environmental, physiological, and genetic factors. Nephrolithiasis is genetically heterogenous, and mutations in at least 30 genes have been linked to this disorder. Recently, it has been reported that mutations in SLC26A1 cause a recessive form of calcium oxalate urolithiasis.

Genes:
  (CAON1) SLC26A1 (solute carrier family 26 member 1)
  (CAON2) OXGR1 (oxoglutarate receptor 1)

Drugs:
  Potassium citrate

Classification:
  Human diseases in ICD-11 classification > 16 Diseases of the genitourinary system > Diseases of the urinary system > Urolithiasis > GB70  Calculus of upper urinary tract

Cross-references:
  ICD-11: GB70
  MeSH: C563477
  OMIM: 167030 620374

References:
  Dawson PA et al. Human SLC26A1 gene variants: a pilot study. ScientificWorldJournal 2013:541710 (2013) doi:10.1155/2013/541710
  Gee HY et al. Mutations in SLC26A1 Cause Nephrolithiasis. Am J Hum Genet 98:1228-1234 (2016) PMID:27210743 [CAON1]
  Majmundar AJ et al. OXGR1 is a candidate disease gene for human calcium oxalate nephrolithiasis. Genet Med 25:100351 (2023) PMID:36571463 [CAON2]
